Relations of Homo sapiens ZAN in Comparative Toxicogenomics Database, through Pathway Commons
This database curates links between chemicals and genes. Its gene-to-gene pairs are inferred by rule, often only because both genes are linked to the same chemical, so the cited papers may not show a direct effect.

ZAN has its expression controlled by INS [PMID 28628672].
ZAN has its state changed by CXCL8 [PMID 25435355, 28238931]; HSPA1A [PMID 25435355, 31730894].
ZAN is affected by 3-isobutyl-1-methyl-7H-xanthine [PMID 28628672]; N(alpha)-methyl-L-tryptophan [PMID 31054353]; Resveratrol [PMID 23557933]; aflatoxin B1 [PMID 30157460]; benzo[a]pyrene [PMID 25435355]; bisphenol A [PMID 28628672]; dexamethasone [PMID 28628672]; dicrotophos [PMID 28302478]; indometacin [PMID 28628672]; p-chloromercuribenzoic acid [PMID 27188386]; quercitrin [PMID 25193878].